Protein: MRNIP (MRN complex interacting protein)
Species: Homo sapiens
Database: PhosphoSitePlus regulatory sites
Protein type: Unknown function
UniProt: Q6NTE8

Modified sites with a known effect (1):
- S100 phosphorylation: NVKQQEKsQPSESRW | domain MRNIP | function: intracellular localization | PMID 27568553
